Idarubicin
Homo sapiens, Comparative Toxicogenomics Database, MeSH D015255

Idarubicin results in decreased activity of protein:
- ESR1, NR1H4, PPARD, PPARG, VDR (PMID 25257666)
- KCNH2 (PMID 24052561)

Idarubicin results in increased activity of protein:
- AR, ESR1, NR1H4 (PMID 25257666)
- CASP3 (PMID 17965967)

Idarubicin results in increased expression of:
- HMOX1 (PMID 26260164)

Idarubicin results in increased secretion of protein:
- LDHA (PMID 37660997)

Idarubicin results in increased expression of protein:
- NPPB (PMID 16151589)

Interactions in context:
- Idarubicin binds to and affects the folding of ABCC1 protein (PMID 11278000)
- AKR1C3 protein results in increased metabolism of Idarubicin (PMID 38175295)
- [AKR1C3 protein results in increased metabolism of Idarubicin] which results in increased abundance of idarubicinol (PMID 38175295)
- ranirestat inhibits the reaction [[AKR1C3 protein results in increased metabolism of Idarubicin] which results in increased abundance of idarubicinol] (PMID 38175295)
- Amifostine inhibits the reaction [Idarubicin results in increased activity of CASP3 protein] (PMID 18438337)
- Amifostine promotes the reaction [Idarubicin results in increased activity of CASP3 protein] (PMID 18438337)
- Idarubicin promotes the reaction [Glutaral results in decreased activity of GSR protein] (PMID 19490936)
- NPM1 gene mutant form results in increased susceptibility to [Busulfan co-treated with Idarubicin] (PMID 20172040)
- Idarubicin inhibits the reaction [pregna-4,17-diene-3,16-dione results in decreased activity of NR1H4 protein] (PMID 25257666)
- [Idarubicin co-treated with triptolide] affects the expression of XIAP protein (PMID 18922616)

Effects on cell and tissue processes:
- Amifostine inhibits the reaction [Idarubicin results in increased apoptotic DNA fragmentation], in Lymphocytes, Cells, Cultured (PMID 18438337)
- Amifostine promotes the reaction [Idarubicin results in increased apoptotic DNA fragmentation], in K562 Cells (PMID 18438337)
- Idarubicin results in increased apoptotic DNA fragmentation, in Lymphocytes, Cells, Cultured (PMID 18438337)
- Idarubicin results in increased apoptotic DNA fragmentation, in K562 Cells (PMID 18438337)
- Amifostine inhibits the reaction [Idarubicin results in increased apoptotic process], in Lymphocytes, Cells, Cultured (PMID 18438337)
- Amifostine promotes the reaction [Idarubicin results in increased apoptotic process], in K562 Cells (PMID 18438337)
- Idarubicin results in increased apoptotic process, in Cell Line, Tumor (PMID 18922616)
- Idarubicin results in increased apoptotic process, in Tumor Cells, Cultured (PMID 18922616)
- Idarubicin results in increased apoptotic process, in Fibroblasts, Cells, Cultured (PMID 17965967)
- Idarubicin results in increased apoptotic process, in Lymphocytes, Cells, Cultured (PMID 18438337)
- Idarubicin results in increased apoptotic process, in K562 Cells (PMID 18438337)
- triptolide promotes the reaction [Idarubicin results in increased apoptotic process], in Cell Line, Tumor (PMID 18922616)
- triptolide promotes the reaction [Idarubicin results in increased apoptotic process], in Tumor Cells, Cultured (PMID 18922616)
- [Idarubicin co-treated with Cytarabine] affects cell cycle, in Tumor Cells, Cultured (PMID 18922616)
- [2'-hydroxyflavanone results in decreased cellular response to xenobiotic stimulus] inhibits the reaction [Idarubicin results in increased abundance of idarubicinol], in Hep G2 Cells (PMID 38175295)
- [2'-hydroxyflavanone results in decreased cellular response to xenobiotic stimulus] inhibits the reaction [Idarubicin results in increased abundance of idarubicinol], in MCF-7 Cells (PMID 38175295)
- [2'-hydroxyflavanone results in decreased cellular response to xenobiotic stimulus] which results in decreased metabolism of Idarubicin, in Hep G2 Cells (PMID 38175295)
- [2'-hydroxyflavanone results in decreased cellular response to xenobiotic stimulus] which results in decreased metabolism of Idarubicin, in MCF-7 Cells (PMID 38175295)
- [[2'-hydroxyflavanone results in decreased cellular response to xenobiotic stimulus] which results in decreased metabolism of Idarubicin] which results in decreased abundance of idarubicinol, in Hep G2 Cells (PMID 38175295)
- [[2'-hydroxyflavanone results in decreased cellular response to xenobiotic stimulus] which results in decreased metabolism of Idarubicin] which results in decreased abundance of idarubicinol, in MCF-7 Cells (PMID 38175295)
- [Luteolin results in decreased cellular response to xenobiotic stimulus] inhibits the reaction [Idarubicin results in increased abundance of idarubicinol], in HEK293 Cells (PMID 38175295)
- [Luteolin results in decreased cellular response to xenobiotic stimulus] inhibits the reaction [Idarubicin results in increased abundance of idarubicinol], in Hep G2 Cells (PMID 38175295)
- [Luteolin results in decreased cellular response to xenobiotic stimulus] inhibits the reaction [Idarubicin results in increased abundance of idarubicinol], in MCF-7 Cells (PMID 38175295)
- [Luteolin results in decreased cellular response to xenobiotic stimulus] which results in decreased metabolism of Idarubicin, in HEK293 Cells (PMID 38175295)
- [Luteolin results in decreased cellular response to xenobiotic stimulus] which results in decreased metabolism of Idarubicin, in Hep G2 Cells (PMID 38175295)
- [Luteolin results in decreased cellular response to xenobiotic stimulus] which results in decreased metabolism of Idarubicin, in MCF-7 Cells (PMID 38175295)
- [[Luteolin results in decreased cellular response to xenobiotic stimulus] which results in decreased metabolism of Idarubicin] which results in decreased abundance of idarubicinol, in HEK293 Cells (PMID 38175295)
- [[Luteolin results in decreased cellular response to xenobiotic stimulus] which results in decreased metabolism of Idarubicin] which results in decreased abundance of idarubicinol, in Hep G2 Cells (PMID 38175295)
- [[Luteolin results in decreased cellular response to xenobiotic stimulus] which results in decreased metabolism of Idarubicin] which results in decreased abundance of idarubicinol, in MCF-7 Cells (PMID 38175295)
- [ranirestat results in decreased cellular response to xenobiotic stimulus] inhibits the reaction [Idarubicin results in increased abundance of idarubicinol], in Hep G2 Cells (PMID 38175295)
- [ranirestat results in decreased cellular response to xenobiotic stimulus] which results in decreased metabolism of Idarubicin, in Hep G2 Cells (PMID 38175295)
- [[ranirestat results in decreased cellular response to xenobiotic stimulus] which results in decreased metabolism of Idarubicin] which results in decreased abundance of idarubicinol, in Hep G2 Cells (PMID 38175295)
- [Vitamin K 3 results in decreased cellular response to xenobiotic stimulus] inhibits the reaction [Idarubicin results in increased abundance of idarubicinol], in HEK293 Cells (PMID 38175295)
- [Vitamin K 3 results in decreased cellular response to xenobiotic stimulus] inhibits the reaction [Idarubicin results in increased abundance of idarubicinol], in Hep G2 Cells (PMID 38175295)
- [Vitamin K 3 results in decreased cellular response to xenobiotic stimulus] inhibits the reaction [Idarubicin results in increased abundance of idarubicinol], in MCF-7 Cells (PMID 38175295)
- [Vitamin K 3 results in decreased cellular response to xenobiotic stimulus] which results in decreased metabolism of Idarubicin, in HEK293 Cells (PMID 38175295)
- [Vitamin K 3 results in decreased cellular response to xenobiotic stimulus] which results in decreased metabolism of Idarubicin, in Hep G2 Cells (PMID 38175295)
- [Vitamin K 3 results in decreased cellular response to xenobiotic stimulus] which results in decreased metabolism of Idarubicin, in MCF-7 Cells (PMID 38175295)
- [[Vitamin K 3 results in decreased cellular response to xenobiotic stimulus] which results in decreased metabolism of Idarubicin] which results in decreased abundance of idarubicinol, in HEK293 Cells (PMID 38175295)
- [[Vitamin K 3 results in decreased cellular response to xenobiotic stimulus] which results in decreased metabolism of Idarubicin] which results in decreased abundance of idarubicinol, in Hep G2 Cells (PMID 38175295)
- [[Vitamin K 3 results in decreased cellular response to xenobiotic stimulus] which results in decreased metabolism of Idarubicin] which results in decreased abundance of idarubicinol, in MCF-7 Cells (PMID 38175295)
- Amifostine inhibits the reaction [Idarubicin results in increased DNA catabolic process], in Lymphocytes, Cells, Cultured (PMID 18438337)
- Amifostine promotes the reaction [Idarubicin results in increased DNA catabolic process], in K562 Cells (PMID 18438337)
- Idarubicin results in increased DNA catabolic process, in Lymphocytes, Cells, Cultured (PMID 18438337)
- Idarubicin results in increased DNA catabolic process, in K562 Cells (PMID 18438337)
- Idarubicin results in increased negative regulation of ATP biosynthetic process, in Intestines, Jejunum, Spheroids, Cellular (PMID 37660997)
- Idarubicin results in decreased neuron projection extension, in Cerebral Cortex, Neurons (PMID 31652400)
- Idarubicin results in increased positive regulation of cell death, in HEK293 Cells (PMID 25257666)
- Idarubicin affects regulation of mitochondrial membrane potential, in Fibroblasts, Cells, Cultured (PMID 17965967)
